Curated chemical-gene interactions, Comparative Toxicogenomics Database
Organism: Homo sapiens

Effects on cell and tissue processes:
- [sodium arsenite affects heterocycle metabolic process] which results in decreased abundance of the compound, in Hep G2 Cells (PMID 38734222)
- 3-deazaadenosine inhibits the reaction [[thallium acetate affects RNA methylation] which results in increased abundance of the compound], in Colon, Cell Line (PMID 36745568)
- METTL3 protein promotes the reaction [[sodium arsenite results in increased RNA methylation] which results in increased abundance of the compound], in HaCaT Cells (PMID 36368553)
- [[nickel sulfate results in increased abundance of Nickel] which affects RNA methylation] which results in increased abundance of the compound, in Bronchi, Epithelial Cells, Cell Line, Transformed (PMID 37061066)
- [potassium chromate(VI) affects RNA methylation] which results in increased abundance of the compound, in Bronchi, Epithelial Cells, Cell Line, Transformed (PMID 37061066)
- [sodium arsenite affects RNA methylation] which affects the abundance of the compound, in HaCaT Cells (PMID 37061066)
- [[sodium arsenite results in increased abundance of Arsenic] which affects RNA methylation] which results in increased abundance of the compound, in Bronchi, Epithelial Cells, Cell Line, Transformed (PMID 37061066)
- [sodium arsenite results in increased RNA methylation] which results in increased abundance of the compound, in HaCaT Cells (PMID 36368553)
- [thallium acetate affects RNA methylation] which results in increased abundance of the compound, in Colon, Cell Line (PMID 36745568)

Compound: 6-methyladenine (MeSH C000730567)
